MNXR188165: AMP,sulfite:glutathione-disulfide oxidoreductase (adenosine-5'-phosphosulfate-forming), cytosol

Reaction: adenosine 5'-phosphosulfate (MNXM1103086) + 2 glutathione (MNXM490899) = glutathione disulfide (MNXM1371191) + 2 H(+) (MNXM1) + sulfite (MNXM726339) + AMP (MNXM728294)
Mass and charge balanced.
Compounds:
- adenosine 5'-phosphosulfate (MNXM1103086; chebi:58243), C10H12N5O10PS, charge -2, SMILES NC1=NC=NC2=C1N=CN2[C@@H]1O[C@H](COP(=O)([O-])OS(=O)(=O)[O-])[C@@H](O)[C@H]1O
- glutathione (MNXM490899; chebi:57925), C10H16N3O6S, charge -1, SMILES [NH3+][C@@H](CCC(=O)N[C@@H](CS)C(=O)NCC(=O)[O-])C(=O)[O-]
- glutathione disulfide (MNXM1371191; chebi:58297), C20H30N6O12S2, charge -2, SMILES [NH3+][C@@H](CCC(=O)N[C@@H](CSSC[C@H](NC(=O)CC[C@H]([NH3+])C(=O)[O-])C(=O)NCC(=O)[O-])C(=O)NCC(=O)[O-])C(=O)[O-]
- H(+) (MNXM1; mnx:PROTON), H, charge 1, SMILES [H+]
- sulfite (MNXM726339; chebi:17359), O3S, charge -2, SMILES O=S([O-])[O-]
- AMP (MNXM728294; chebi:456215), C10H12N5O7P, charge -2, SMILES NC1=NC=NC2=C1N=CN2[C@@H]1O[C@H](COP(=O)([O-])[O-])[C@@H](O)[C@H]1O
EC numbers: 1.8.4.9 (adenylyl-sulfate reductase (glutathione))

The same reaction in each source database:
- BiGG GTHAMPOR (AMP,sulfite:glutathione-disulfide oxidoreductase (adenosine-5'-phosphosulfate-forming), cytosol): Adenosine 5'-phosphosulfate + 2 Reduced glutathione = AMP C10H12N5O7P + Oxidized glutathione + H+ + Sulfite
- BiGG GTHAMPORh (AMP,sulfite:glutathione-disulfide oxidoreductase (adenosine-5'-phosphosulfate-forming), chloroplast): Adenosine 5'-phosphosulfate + 2 Reduced glutathione = AMP C10H12N5O7P + Oxidized glutathione + H+ + Sulfite
- BiGG GTHAMPORm (AMP,sulfite:glutathione-disulfide oxidoreductase (adenosine-5'-phosphosulfate-forming), mitochondria): 2 Reduced glutathione + Adenosine 5'-phosphosulfate = AMP C10H12N5O7P + Oxidized glutathione + H+ + Sulfite
- KEGG R05717 (AMP,sulfite:glutathione-disulfide oxidoreductase (adenosine-5'-phosphosulfate-forming)): AMP + Sulfite + Glutathione disulfide <=> Adenylyl sulfate + 2 Glutathione
- MetaCyc 1.8.4.9-RXN: 2 H+ + sulfite + AMP + glutathione disulfide <= adenosine 5'-phosphosulfate + 2 glutathione
- Rhea 14141: glutathione disulfide + sulfite + AMP + 2 H(+) = adenosine 5'-phosphosulfate + 2 glutathione
- SABIO-RK 5311: AMP + Oxidized glutathione + Sulfite = Adenylylsulfate + 2 Reduced glutathione
- ModelSEED rxn03983 (AMP,sulfite:glutathione-disulfide oxidoreductase (adenosine-5'-phosphosulfate-forming); (adenosine-5'-phosphosulfate-forming); 5'-adenylylsulfate reductase; 5'-adenylylsulfate reductase (also used for EC 1.8.99.2); AMP,sulfite:glutathione-disulfide oxidoreductase; AMP,sulfite:oxidized-glutathione oxidoreductase (adenosine-5'-; AMP,sulfite:oxidized-glutathione oxidoreductase (adenosine-5'-phosphosulfate-forming); Adenylyl-sulfate reductase (glutathione); Plant-type 5'-adenylylsulfate reductase; R05717; adenylyl-sulfate reductase (glutathione); phosphosulfate-forming); plant-type 5'-adenylylsulfate reductase): AMP + H+ + Sulfite + Oxidized glutathione = 2 GSH + APS
- ModelSEED rxn27491 (Adenylyl-sulfate reductase (glutathione); (adenosine-5'-phosphosulfate-forming); 1.8.4.9-RXN.d; 5'-adenylylsulfate reductase; 5'-adenylylsulfate reductase (also used for EC 1.8.99.2); AMP,sulfite:glutathione-disulfide oxidoreductase; AMP,sulfite:glutathione-disulfide oxidoreductase (adenosine-5'-phosphosulfate-forming); AMP,sulfite:oxidized-glutathione oxidoreductase (adenosine-5'-; AMP,sulfite:oxidized-glutathione oxidoreductase (adenosine-5'-phosphosulfate-forming); Plant-type 5'-adenylylsulfate reductase; adenylyl-sulfate reductase (glutathione); phosphosulfate-forming); plant-type 5'-adenylylsulfate reductase): AMP + H+ + Sulfite + Oxidized glutathione = 2 GSH + APS
- ModelSEED rxn34797 (AMP,sulfite:glutathione-disulfide oxidoreductase (adenosine-5'-phosphosulfate-forming), mitochondria; (adenosine-5'-phosphosulfate-forming); 5'-adenylylsulfate reductase; 5'-adenylylsulfate reductase (also used for EC 1.8.99.2); AMP,sulfite:glutathione-disulfide oxidoreductase; AMP,sulfite:glutathione-disulfide oxidoreductase (adenosine-5'-phosphosulfate-forming); AMP,sulfite:oxidized-glutathione oxidoreductase (adenosine-5'-; AMP,sulfite:oxidized-glutathione oxidoreductase (adenosine-5'-phosphosulfate-forming); Adenylyl-sulfate reductase (glutathione); Plant-type 5'-adenylylsulfate reductase; R_GTHAMPORm; adenylyl-sulfate reductase (glutathione); phosphosulfate-forming); plant-type 5'-adenylylsulfate reductase): AMP + H+ + Sulfite + Oxidized glutathione = 2 GSH + APS
- VMH AMPSO3OX2: 2 h + AMP + Sulfite + Oxidized glutathione => 2 Reduced glutathione + 5-adenylyl sulfate(2-)
